Saligenin (cpd01553) in ModelSEED biochemistry

formula C7H8O2, charge 0, mass 124.0; SMILES OCc1ccccc1O; InChIKey CQRYARSYNCAZFO-UHFFFAOYSA-N

Synonyms: 2-(Hydroxymethyl)phenol; 2-(hydroxymethyl)phenol; 2-Hydroxybenzyl alcohol; 2-hydroxybenzyl alcohol; o-hydroxybenzyl alcohol; Salicyl alcohol; salicyl alcohol

KEGG C02323; MetaCyc CPD-173; ChEBI 16464; BiGG 2hymeph

Formed in:
- H+ [outside] + Saligenin [outside] <=> H+ [inside] + Saligenin [inside] (rxn05472)
- H2O + 2-cyclohexene-1-carboxylic acid, 1-hydroxy-6-oxo-, (2-hydroxyphenyl)methyl ester => H+ + Saligenin + 6-hydroxy-2-cyclohexen-one-carboxylate (rxn22711, EC 3.1.1.1)
- Salicylaldehyde + Donor-H2 <=> Saligenin + Acceptor (rxn22713, EC 1.-.-.-)
- Phenylcarbinol => Saligenin (rxn22715)
- Saligenin [inside] <=> Saligenin [outside] (rxn40826)
Consumed in:
- UDP-glucose + Saligenin => UDP + H+ + Salicin (rxn02538, EC 2.4.1.172)
- beta-D-Glucose 6-phosphate + Saligenin => H2O + Salicin-6P (rxn03482, EC 3.2.1.86)
- D-glucose-6-phosphate + Saligenin => H2O + Salicin-6P (rxn09992)
- NAD + Saligenin <=> NADH + H+ + Salicylaldehyde (rxn12298)
- Acetate + Saligenin => H2O + Aspirin (rxn12299)
- Saligenin + UDP-GLUCOSE => UDP + H+ + Salicin (rxn27098, EC 2.4.1.172)